RelA-associated inhibitor
KEGG ortholog K27356
Symbol: PPP1R13L

Pathways
  NF-kappa B signaling pathway (map04064)
  p53 signaling pathway (map04115)

Diseases
  Arrhythmogenic cardiomyopathy with variable ectodermal abnormalities (H02683)

Genes in model organisms
  Homo sapiens (human): PPP1R13L
  Mus musculus (house mouse): Ppp1r13l
  Rattus norvegicus (rat): Ppp1r13l
  Danio rerio (zebrafish): ppp1r13l

Cross-references
  GO: 0003714

References
  Slee EA et al. The N-terminus of a novel isoform of human iASPP is required for its cytoplasmic localization. Oncogene 23:9007-16 (2004) doi:10.1038/sj.onc.1208088
